D-glucarate degradation in Bacillus licheniformis (strain ATCC 14580 / DSM 13 / JCM 2505 / CCUG 7422 / NBRC 12200 / NCIMB 9375 / NCTC 10341 / NRRL NRS-1264 / Gibson 46)

Class: Carbohydrate acid metabolism

Sub-pathway: 2,5-dioxopentanoate from D-glucarate
Step 2 of 2: Probable 5-dehydro-4-deoxyglucarate dehydratase, gene BLi00284, UniProt Q65NX1, EC 4.2.1.41
  5-dehydro-4-deoxy-D-glucarate + H(+) = 2,5-dioxopentanoate + CO2 + H2O [RHEA:24608]
  Evidence for the pathway: by sequence model
